Organisms with evidence: Manihot esculenta, Manihot esculenta
Source: PlantCyc 17.0

Steps:
1. linamarin + H2O => 2-hydroxy-2-methylpropanenitrile + D-glucopyranose (EC 3.2.1.21)
   enzyme: linamarase [Manihot esculenta], encoded by pLIN-GEN; inhibited by Hg2+, D-glucono-1,5-lactone; located in cell wall (sensu Viridiplantae); evidence: PMID 3140730, 1586156. Note: Three isoforms of linamarase have been purified from cassava (Manihot esculenta Cranz). All three isoforms, with pI of 4.3, 3.3, and 2.9, are detected in petiole, stem, and root cortex. The isoform with a pI of 4.3 is the major isoform in petiole. Characterization of the linamarase purified from young leaves, which appears to be the isoform with a pI of 4.3, indicates that linamarase is a glycoprotein.
   enzyme: linamarase [Manihot esculenta], gene not recorded; inhibited by Fe3+, iron(III) chloride; evidence: PMID 9169008. Note: Linamarase has also been purified from latex of cassava. Based on its amino acid composition, the purified enzyme is a different isoform from those previously reported [PMID 3140730, 1586156].
   enzyme: linamarin β-glycosidase [Hevea brasiliensis], gene not recorded (protein β-glucosidase); evidence: PMID 16665288. Note: A protein exhibiting β-glycosidase (linamarase) activity was purified to homogeneity from leaves of Hevea brasiliensis. This protein was the only monosaccharide β-glycosidase that could be identified in Hevea. The β-glycosidase consequently accepted a broad spectrum of glucogenic substrates which included both β-glucosides and β-galactosides, hence hydrolyzing all β-glucosides naturally occurring in Hevea brasiliensis. For this reason, the term β-glycosidase instead of β-glucosidase was chosen to properly describe the scope of enzymatic activity. The enzyme did not catalyze the cleavage of diglucosides indicating its nature as monoglycoside-glucosidase. Glucosyl-piperidin competitively inhibited β-glucosidase activity and galactosyl-piperidin the β-galactosidase activity, respectively indicating the same reaction center of the enzyme for cleavage. This non-specific β-glycosidase was active as monomer as well as in its oligomeric forms which were rapidly formed by dissoziation-assoziation processes under experimental conditions. However, all oligomers were based on a multiple of one single monomeric form as could be demonstrated by SDS-PAGE. It has been proposed that in vivo the various oligomeric forms could display different catalytic properties hence exhibiting a more specific substrate preference but this remains to be shown.
   enzyme: linamarase (β-glucosidase) [Linum usitatissimum], gene not recorded; inhibited by D-glucono-1,5-lactone (competitive); evidence: PMID 3936419, 7925245. Note: Seeds of Linum usitatissimum were used to isolate limarase, an enzyme that was shown to catalyze the cleavage of the cyanogenic monoglucosides linamarin and lotaustralin to yield acetone cyanohydrin and (2R)-2-hydroxy-2-methylbutanenitrile, respectively. Linamarase was purified to homogeneity and represents a heterodecameric glycoprotein composed of subunits with 62.5 and 65 kDa, respectively. The substrate specificity of linamarase was flexible, i.e. a broader spectrum of glycogenic and non-glycogenic monoglucosides was accepted but the highest activity was exhibited towards linamarin. The β-glucosidase was specific for the cleavage of monoglucosides and did not catalyze the cleavage of diglucosides. The structure and substructure of limarinase was questioned later on, proposing an additional smaller subunit of 30 to 35 kDa in addition to the 62.5 and 65 kDa subunits. However, no further research regarding the structural composition of flax linamarase has been published to date.
2. 2-hydroxy-2-methylpropanenitrile => acetone + hydrogen cyanide (EC 4.1.2.46)
   enzyme: (S)-hydroxynitrile lyase [Hevea brasiliensis], encoded by G-15290; activated by p-chloromercuribenzoate, mercuric chloride; evidence: PMID 8621461, 9094745, 8805565. Note: The cDNA encoding (S)-hydroxynitrile lyase was identified from a cDNA library constructed from the RNA of young leaves of Hevea brasiliensis. The cDNA was functional expressed in E. coli and Saccharomyces cerevisiae and characterized. It could be shown that both the purified wild type protein and the recombinant proteins specifically catalyzed the release of hydrogen cyanide from the corresponding α-cyanohydrin. The (S)-hydroxynitrile lyase (Hnl) of Hevea brasiliensis belongs to the class II of Hnl's which are co-factor (FAD) independent, contain a low percentage of carbohydrate and require a high purification factor to reach homogeneity. The Hnl of Hevea brasiliensis is able to accept both aromatic and aliphatic (S)-cyanohydrins. The enzymes characterization revealed a significant role of Cys81 for its activity which was proposed to act in proton transfer between the HCN and the hydroxynitrile OH. The ''oxyanion hole'' which is part of the catalytic center involves Cys81 and has been shown to be significantly inactivated when site-directed mutagenesis (replacement of Cys81 by Ser81) was applied. The crystal structure of the Hevea Hnl has been determined to 1.9 A resolution underlining its affiliation to the α/β hydrolase superfamily and determining the catalytic triad (Ser80, His235 and Asp207) with C-C cleaving and ligating activity.
   enzyme: acetone cyanohydrin lyase, gene not recorded; located in cell wall (sensu Viridiplantae); evidence: PMID 9536038, 8203915. Note: The protein and enzyme activity present in leaves, but not in roots or stems. The purified enzyme exhibits typical Michaelis-Menten kinetics with a much lower Km for acetone cyanohydrin than previously reported by Hughes.
   enzyme: (S)-hydroxynitrile lyase [Hevea brasiliensis], gene not recorded. Note: The (S)-hydroxynitrile lyase (Hnl) was partially purified from leaves of Hevea brasiliensis. The Hnl was shown to catalyze the dissoziation of acetone cyanohydrin, (2R)-2-hydroxy-2-methylbutanenitrile and (S)-mandelonitrile but was most active towards acetone cyanohydrin. The ratio between lyase and linamarase activity was 4.8 indicating that the lyase activity was not the limiting step in the overall reaction, therefore resulting in cyanogenesis without any delay. This was considered important as developmental studies on Helvea leaves demonstrated that the rate with which the repellent level of hydrogen cyanide was reached was more important than the final level of hydrogen cyanide.
   enzyme: acetone cyanohydrin lyase [Manihot esculenta], gene not recorded (protein (S)-hydroxynitrile lyase); evidence: PMID 8203915. Note: Hydroxynitrile lyases (HNL) are involved in the catabolism of cyanogenic glycosides in cyanogenic plants. Two main types have been described, discerned by the presence or absence of the prosthetic group FAD. Among non-flavoprotein HNLs, both (S-specific and R-specific enzymes have been described. The enzyme from assava (Manihot esculenta) is S-specific (for an R-specific enzyme, see aliphatic (R)-hydroxynitrile lyase monomer from Linum usitatissimum). Unlike many other alpha-hydroxynitrile lyases, this enzyme is not a glycoprotein, and does not contain a flavin prosthetic group. The purified enzyme exhibits complex kinetics. Under low substrate concentrations, it exhibits sigmoidal non-Michaelis-Menten kinetics, whereas at high substrate concentrations, it exhibits typical Michaelis-Menten kinetics with an unusually high Km for acetone cyanohydrin (the Km is between 105 and 119 mM). Crystal structures of the enzyme complexed with the native substrate acetone and substrate analogue chloroacetone have been determined and refined at 2.2 Å resolution [PMID 11173464, 11316882, 11742123].

Genes (2): pLIN-GEN, G-15290

This is the pathway linamarin degradation

Identifier: PWY-3121
Pathway class: Cyanogenic Glucoside Degradation
Expected taxonomic range: Papaveraceae; Linaceae; Fabaceae; Euphorbiaceae; Asteraceae
References: PMID 9169008, 10669009, 14751300, 9536038, 3140730

Summary:
General Background Linamarin is a cyanogenic glucoside found in the following plant families: Compositae, Euphorbiaceae, Linaceae, Papaveraceae and Fabaceae. The hydrolysis or cyanogensis of linamarin as well as other cyanogenic glycosides releases hydrogen cyanide (HCN). HCN is highly toxic. It plays an important role in protecting plants from pathogen attacks. In addition to its role in defense, HCN has been proposed to be involved in seed germination of a few species. The toxic effects from feeding on linamarin or other cyanogenic glycoside-containg plants by animals and human beings have also been broadly reported. About This Pathway Converting linamarin to hydrogen cyanide involves two steps: deglucosylation of linamarin (EC 3.2.1.21) and cleavage of acetone cyanohydrin (EC 4.1.2.37). The first reaction is catalyzed by a β-glucosidase, linamarase. It is generally assumed to be the rate-limiting step. The second reaction, breakdown acetone cyanohydrin, can occur both enzymatically catalyzed by a hydroxynitrile lyase and spontaneously at temperatures above 35 oC or at pH above 4.0.
